GP5
Organism: Homo sapiens
Protein name: Platelet glycoprotein V

Ligands in cell-cell communication lists:
1. F11 (Coagulation factor XI): listed by Cellinker (via LIANA), LIANA consensus, NicheNet v2
2. F12 (Coagulation factor XII): listed by Cellinker (via LIANA), LIANA consensus, NicheNet v2
3. VWF (von Willebrand factor): listed by Cellinker (via LIANA), NicheNet v1, NicheNet v2
4. F2 (Prothrombin): listed by NicheNet v1; predicted
5. F9 (Coagulation factor IX): listed by NicheNet v1; predicted
6. LAYN (Layilin): listed by NicheNet v2
7. THBS1 (Thrombospondin-1): listed by Cellinker (via LIANA)